Protein: VCL (vinculin)
Species: Homo sapiens
Database: PhosphoSitePlus regulatory sites
Protein type: Cell adhesion; Cytoskeletal; Motility/polarity/chemotaxis
UniProt: P18206-2

Modified sites with a known effect (2):
- Y100 phosphorylation: QMLQSDPySVPARDY | domain Vinculin | function: molecular association, regulation | process: cytoskeletal reorganization; cell adhesion, altered | protein binding: BSG (induced) | PMID 25033086
- Y1065 phosphorylation: WVRKTPWyQ______ | domain Vinculin | function: activity, induced; molecular association, regulation; protein conformation | process: cell adhesion, altered; cytoskeletal reorganization | protein binding: BSG (induced); talin 1 (induced) | PMID 20678470; 24338477; 25033086
